Causal activity model. Organism: Saccharomyces cerevisiae S288C.

1. activity of FMP32 [no data found: GO_REF:0000015]
   occurs in: mitochondrial inner membrane [PMID 32978391]
   part of: regulation of L-proline catabolic process [PMID 32978391]
2. activity of PUT7 [no data found: GO_REF:0000015]
   occurs in: mitochondrial inner membrane [PMID 32978391]
   part of: regulation of L-proline catabolic process [PMID 32978391]

Gene products: FMP32, PUT7

Model: Yeast homologs FMP32 and PUT7 of human MCUR1 regulate mitochondrial proline metabolism